Organism: Bacteroides thetaiotaomicron (strain ATCC 29148 / DSM 2079 / JCM 5827 / CCUG 10774 / NCTC 10582 / VPI-5482 / E50)

Sub-pathway: O-acetyl-L-homoserine from L-homoserine
Step 1 of 1: Homoserine O-acetyltransferase, gene metAA (BT_2413), UniProt Q8A531, EC 2.3.1.31
  L-homoserine + acetyl-CoA = O-acetyl-L-homoserine + CoA [RHEA:13701]
  Location: Cytoplasm
  Evidence for the pathway: by sequence model

Pathway: L-methionine biosynthesis via de novo pathway (amino-acid biosynthesis) in Bacteroides thetaiotaomicron (strain ATCC 29148 / DSM 2079 / JCM 5827 / CCUG 10774 / NCTC 10582 / VPI-5482 / E50).
